Pathway figure: Repurposing Ketamine in Depression and Related Disorders: Can This Enigmatic Drug Achieve Success?
Paper: Repurposing Ketamine in Depression and Related Disorders: Can This Enigmatic Drug Achieve Success?. Ezio Carboni, et al. Front Neurosci. 2021;15:657714. PMC8120160, F2

Caption: Schematic representation of some potential mechanisms involved in the antidepressant actions of ketamine. (1): Ketamine reduces NMDA receptor mediated stimulation of GABA interneurons reducing the inhibitory action on presynaptic glutamatergic neuron; (2) the reduced inhibition produces a rapid glutamate burst acting on AMPA receptors located on pyramidal neurons; (3) Such activation leads to the opening of voltage-dependent calcium channels (VDCC) that stimulate BDNF; (4) BDNF induce the translation and synthesis of key synaptic proteins in synaptogenesis and maturation of dendritic spines, including GluA1 and PSD95), via the TrkB/Flk-1 - mTORC1-signaling pathway; (5) ketamine acting as NMDA inhibited the eukaryotic elongation factor2 (eEF2) kinase, resulting in reduced eEF2 phosphorylation and increased BDNF translation and protein synthesis; (6) ketamine metabolite can stimulate AMPA receptors independently of NMDA receptor blockade by ketamine; (7) kainate receptor can contribute to Na+ and Ca++ entry, neuronal depolarization and postsynaptic responses.
